Polypeptide chain elongation in Salmonella paratyphi C (strain RKS4594)

Class: Protein biosynthesis

Member: Elongation factor P, gene efp (SPC_4484), UniProt C0Q6A6
  Location: Cytoplasm
  Function: Involved in peptide bond synthesis. Alleviates ribosome stalling that occurs when 3 or more consecutive Pro residues or the sequence PPG is present in a protein, possibly by augmenting the peptidyl transferase activity of the ribosome. Modification of Lys-34 is required for alleviation.
  Evidence for the pathway: by sequence model
Member: Elongation factor protein EfpL, gene efpL (SPC_1489), UniProt C0Q0S9
  Location: Cytoplasm
  Function: Involved in peptide bond synthesis. Alleviates ribosome stalling at di-proline-containing sequences; in rare cases stalled nascent peptides lacking di-Pro can also be rescued.
  Evidence for the pathway: by sequence model
